Enzyme: (+)-delta-cadinene synthase
EC 4.2.3.13
Class: Lyases > Carbon-oxygen lyases > Acting on phosphates
Systematic name: (2E,6E)-farnesyl-diphosphate diphosphate-lyase (cyclizing, (+)-delta-cadinene-forming)

Reaction
(2E,6E)-farnesyl diphosphate = (+)-delta-cadinene + diphosphate

Reactions in KEGG
trans,trans-Farnesyl diphosphate <=> delta-Cadinene + Diphosphate (R02311)

Substrates
(2E,6E)-farnesyl diphosphate

Products
(+)-delta-cadinene; diphosphate

Pathways
Sesquiterpenoid and triterpenoid biosynthesis (map00909)
Metabolic pathways (map01100)
Biosynthesis of secondary metabolites (map01110)

Comment
The sesquiterpenoid (+)-delta-cadinene is an intermediate in phytoalexin biosynthesis. Mg2+ is required for activity.

Orthologs
alpha-copaene/(+)-delta-cadinene synthase (TPS1, K22065)
(+)-delta-cadinene synthase (CDN1, K14183)

History
EC 4.2.3.13 created 1999 as EC 4.6.1.11, transferred 2000 to EC 4.2.3.13, modified 2011

References
Chen XY et al. Cloning, expression, and characterization of (+)-delta-cadinene synthase: a catalyst for cotton phytoalexin biosynthesis. Arch Biochem Biophys 324:255-66 (1995) PMID:8554317
Davis EM et al. Purification of (+)-delta-cadinene synthase, a sesquiterpene cyclase from bacteria-inoculated cotton foliar tissue. Phytochemistry 41:1047-55 (1996) PMID:8728715
Davis GD and Essenberg M. (+)-delta-Cadinene is a product of sesquiterpene cyclase activity in cotton. Phytochemistry 39:553-567 (1995)
